unsaturated pyranuronate lyase
Rhea reaction RHEA:76575

Enzyme classification: EC 4.2.99.25, unsaturated pyranuronate lyase
Equation: 4-deoxy-L-threo-hex-4-enopyranuronate = 5-dehydro-4-deoxy-D-glucuronate
Left side:
- 4-deoxy-L-threo-hex-4-enopyranuronate: CHEBI:195277; formula C6H7O6, charge -1; SMILES O=C([O-])C1=C[C@H](O)[C@@H](O)C(O)O1
Right side:
- 5-dehydro-4-deoxy-D-glucuronate: CHEBI:17117; formula C6H7O6, charge -1; SMILES O=C[C@H](O)[C@@H](O)CC(=O)C(=O)[O-]
Reaction SMILES (left to right): O=C([O-])C1=C[C@H](O)[C@@H](O)C(O)O1>>[H]C(=O)[C@H](O)[C@@H](O)CC(=O)C(=O)[O-]
Status: approved, chemically balanced.
Cross-references: MetaCyc RXN-16475; KEGG R13196

Literature: PMID:27185956
